Possible Homo sapiens genes, matched automatically to the figure's text: AMPD3, KRT9, SACS, ETFB, KIAA0408, FUS, CALR, HERC1, ATXN2, PARG, HSP90B1, HSPD1, HSPA9

Caption: A) Red, up-regulated proteins; green, significantly downregulated proteins; white, proteins known to be in the network but not identified in our study. The color depth indicates the magnitude of the change in protein expression levels. The shapes are indicative of the molecular class (i.e., protein family). B) IPA showing the pathways might involve in EBR-induced cellular alterations, C. tunicamycin, as an anticancer agent causing a similar effect. Lines connecting the molecules indicate molecular relationships. The arrow styles indicate specific molecular relationships and the directionality of the interaction. Reprinted from Ingenuity Pathways Analysis under a CC BY license, with permission from QIAGEN Silicon Valley, original copyright 2000–2013.
Paper: SILAC-Based Mass Spectrometry Analysis Reveals That Epibrassinolide Induces Apoptosis via Activating Endoplasmic Reticulum Stress in Prostate Cancer Cells. Pinar Obakan, et al. PLoS One. 2015;10(9):e0135788. PMC4564160, F3
Pathway figure: SILAC-Based Mass Spectrometry Analysis Reveals That Epibrassinolide Induces Apoptosis via Activating Endoplasmic Reticulum Stress in Prostate Cancer Cells
